# ABCC2
Type: protein
Organism: Homo sapiens
Identifier: Q92887
Protein name: ATP-binding cassette sub-family C member 2

Curated causal relations that act on it:
- IRF3 (Interferon regulatory factor 3) increases the expression of ABCC2 by transcriptional regulation (indirect).
  Evidence (PMID 15185298; Homo sapiens): Expression of recombinant human IRF3 increased MRP2 promoter activity.